Pathway figure: Schematic summary of senescent cell (SnC) types and functions in skeletal muscle aging
Paper: Cellular Senescence in Skeletal Muscle Aging. Yang Li, et al. Endocrinol Metab (Seoul). 2026 Apr;41(2). PMC13172641, F1

Caption: Schematic summary of senescent cell (SnC) types and functions in skeletal muscle aging. The main SnC populations, encompassing muscle stem cells (MuSCs), fibro-adipogenic progenitors (FAPs), macrophages 1/2 (M1/2 MP), endothelial cells (ECs), smooth muscle cells (SMCs), and Schwann cells (SWCs), collectively establish an intricate cellular network through their specific senescent (Sn) characteristics and senescence-associated secretory phenotypes (SASP). This network orchestrates the pathophysiological processes underlying muscle aging and the development of sarcopenia. This figure is created by Biorender. WISP1, WNT1 inducible signaling pathway protein 1; cGAS-STING, cyclic GMP-AMP synthase–stimulator of interferon genes; SA-β-gal, senescence-associated beta-galactosidase
